Rfx5 (MGI:MGI:1858421)
GO-CAM causal activity model. Organism: Mus musculus.

Annotated activities:
- Rfx5 acts causally upstream of or within negative regulation of transcription by RNA polymerase II [mutant phenotype: PMID 16254146]